FGFR3 (fibroblast growth factor receptor 3)
Signalling relations curated in SPIKE. Organism: Homo sapiens.

Member of: RTKs (family); FGFR (family)
Upstream: MIR100 inhibits (-) FGFR3. Luciferase activity assay [Catto 2009, PMID 19843843]
Upstream: MIR99A inhibits (-) FGFR3. Luciferase activity assay [Catto 2009, PMID 19843843]
Interacts with: SLC25A6 (IP) [PMID 16169070]; GTF3C1 (IP) [PMID 16169070]; HBZ (IP) [PMID 16169070]; FGFR3 [PMID 14732692]; FGFR3 [PMID 14732692]; NDUFS6 (IP) [PMID 16169070]; GPSM3 (Y2H) [PMID 14667819, 17145710]; GUSBP1 (Y2H) [PMID 16169070]; CTSK (IP) [PMID 16169070]; RNF130 (IP) [PMID 16169070]; SMG7 (Y2H) [PMID 16169070, 17145710]; BORA (Y2H) [PMID 16169070, 17145710]; ARAP1 (IP) [PMID 16169070]; ATF3 (IP) [PMID 16169070]; POLA2 (IP) [PMID 16169070]; KRT8 (IP) [PMID 16169070]; HNRNPL (IP) [PMID 16169070]; CHGB (IP) [PMID 16169070]; RPL8 (IP) [PMID 16169070]; CEP126 (Y2H) [PMID 16169070, 17145710]; CCDC17 (Y2H) [PMID 17145710]; RADIL (Y2H) [PMID 16169070]; CTSO (Y2H) [PMID 16169070]; FGF1 (Y2H) [PMID 14732692, 17145710]